Reaction: H2O + Leu-Pro <-> Leucine + Proline (SABIO-RK)
MetaNetX Reaction: MNXR130242

Lactococcus lactis: Xaa-Pro dipeptidase (EC 3.4.13.9), pepQ (A8WBX8). Source: Deregulation of allosteric response of Lactococcus lactis prolidase and its effects on enzyme activity (PMID 19336036).
  H2O + Leu-Pro => Proline + Leucine; rate law Hill Cooperativity with substrate inhibition; recombinant; pH 6.5, 50 °C; Hill coefficient(Leu-Pro) 1.58, concentration(Leu-Pro) 0.0001 to 0.008 M, Vmax 0.029 mol s^-1 g^-1, Ki(Leu-Pro) 0.0153 M, Km(Leu-Pro) 0.008 M
  H2O + Leu-Pro => Leucine + Proline
  Leu-Pro + H2O => Proline + Leucine